Organism: Bos taurus
Type: enzyme
General function: Inorganic ion transport and metabolism

## Associated metabolites
Zinc

Protein: YY1 protein (gene YY1, UniProt A5D7T6, BMDBP02517)